A KEGG ortholog group

## Diseases
* Syndactyly (H01095)

## Functional classification
* KEGG Orthology (KO) > Brite Hierarchies > Protein families: genetic information processing > Transcription factors
* Transcription factors > Eukaryotic type > Basic helix-loop-helix (bHLH) > Tal/Twist/Atonal/Hen, Atonal

Name of this ortholog: class A basic helix-loop-helix protein 9
KEGG ortholog K24145
Symbol: BHLHA9

## Genes in model organisms
* Homo sapiens (human): BHLHA9
* Mus musculus (house mouse): Bhlha9
* Rattus norvegicus (rat): Bhlha9
* Danio rerio (zebrafish): 101882251, bhlha9

## References
* Malik S et al. Mutations affecting the BHLHA9 DNA-binding domain cause MSSD, mesoaxial synostotic syndactyly with phalangeal reduction, Malik-Percin type. Am J Hum Genet 95:649-59 (2014) doi:10.1016/j.ajhg.2014.10.012
